Predicted human protein complexes, hu.MAP 2.0, confidence level 3 of 5 (1 is the highest)

Complex 04690: RGPD5;RGPD6, RGPD3, SUMO1, RGPD8, RCC1
Complex 04698: MLLT10, MLLT6, CEBPG
Complex 04701: FGF20, FGF9
Complex 04703: PCBP1, PCBP2, MET, FRK
Complex 04706: PIMREG, TDRD7
Complex 04711: FOSL2, CREB5, COP1, ATF7, ATF2, JUN
Complex 04714: RRM2B, RRM2, FZR1
Complex 04715: CTNNBL1, PRPF19, BCAS2, PLRG1, CDC5L, TOP2A
Complex 04716: LIMA1, DBN1, GSN
Complex 04717: EEF1A1, EEF1B2, EEF1A2, MATR3, VARS1, EEF1G, EEF1D, EIF5B, CARS1
Complex 04718: ATXN7L3, ATXN7L1, USP27X, USP22, ATXN7
Complex 04721: SLC25A4, SLC25A5, VDAC3, VDAC2, PHB1, RIC3
Complex 04730: DDX27, RBM34, NOP16, PUM3, PWP1
Complex 04738: POLR1D, POLR1B, POLR1F, POLR1A, POLR1C, POLR1G, POLR3K, POLR1E
Complex 04741: FKBP4, CRK
Complex 04752: RAB22A, RAB31, CHML
Complex 04760: OGDHL, PDHX, KGD4, DLD
Complex 04763: MTHFD1, AKR1E2
Complex 04780: TNNI2, TNNC1, NUCB2
Complex 04815: TNFSF11, GOSR1
Complex 04819: SNRNP70, GEMIN2, SNRPC
Complex 04827: PARP2, LIG3, APLF
Complex 04831: SHC2, SHC1, RFFL
Complex 04850: INPP5B, PHETA1, PHETA2
Complex 04878: CCDC89, KIF20B
Complex 04891: ABRAXAS1, ABRAXAS2, BABAM2, BABAM1, BRCC3, UIMC1
Complex 04894: SYMPK, CHD5
Complex 04895: MRFAP1L1, MORF4L1, MORF4L2, EP400P1
Complex 04908: SLC25A4, SLC25A6, SLC25A5, SLC25A3, VDAC3, VDAC2, PHB1, PHB2
Complex 04917: RPS19, NAT10
Complex 04928: ANXA11, ANXA7, CFL2
Complex 04938: PA2G4, FKBP3
Complex 04946: RGS14, GNAI1, GNAT3, RGS12
Complex 04951: STX10, STX6
Complex 04953: UBE2V1, LDHA
Complex 04955: SERPINB6, SERPINB8, CTH
Complex 04973: H2BC18, MECP2
Complex 04975: GLUL, TCHP, NME7
Complex 04990: ANK2, FPGS
Complex 05021: ZNF639, ZBTB2, ELP6, ELP5